SULT1C4 (Homo sapiens): relations recorded in Comparative Toxicogenomics Database
Pathway Commons computed the links between genes from records about chemicals. Many just mean that two genes share a chemical or a treatment in the cited papers.

SULT1C4 has its expression controlled by NOG [PMID 27188386].
SULT1C4 is affected by Arsenic Trioxide [PMID 26705709]; aflatoxin B1 [PMID 20106945, 21632981, 27153756, 30157460]; benzo[a]pyrene [PMID 21632981, 21871943, 27901495]; bisphenol A [PMID 32028606]; dorsomorphin [PMID 27188386]; methylmercury chloride [PMID 28001369]; paracetamol [PMID 22230336]; permethrin [PMID 37047231]; phenylmercury acetate [PMID 26272509, 27188386]; propanal [PMID 26079696]; trichostatin A [PMID 24935251]; valproic acid [PMID 24383497, 24935251, 29154799].